Koduru2022 - Leuconostoc mesenteroides subsp. mesenteroides ATCC 8293 (BioModels MODEL2311240001): genome-scale metabolic model of Leuconostoc mesenteroides subsp. mesenteroides ATCC 8293
Publication: PMID 36476869
GEM reconstruction for Leuconostoc mesenteroides subsp. mesenteroides ATCC 8293

The model has 1094 reactions, 915 metabolites and 678 genes. Metabolites by compartment: cytoplasm 785, extracellular 130.

Subsystems (reactions, genes):
- Transport reactions: 144, 145
- Exchange: 128, 0
- Vitamin compounds metabolism: 116, 86
- Purine and pyrimidine metabolism: 108, 75
- Fatty acid biosynthesis: 84, 14
- Alternate carbon metabolism: 54, 58
- Not in pathways: 45, 55
- Phenylalanine, tyrosine and tryptophan biosynthesis: 32, 21
- Terpenoid compounds metabolism: 31, 23
- Cysteine and methionine metabolism: 28, 18
- Glycolysis / Gluconeogenesis: 25, 22
- Starch and sucrose metabolism: 25, 22
- Aminoacyl-tRNA biosynthesis: 24, 24
- Lysine biosynthesis: 17, 15
- Peptidoglycan biosynthesis: 17, 16
- Pyruvate metabolism: 16, 18
- Alanine, aspartate and glutamate metabolism: 16, 22
- Glycine, serine and threonine metabolism: 15, 12
- Valine, leucine and isoleucine degradation: 14, 12
- Valine, leucine and isoleucine biosynthesis: 13, 8
- Arginine and proline metabolism: 13, 12
- Glycerophospholipid Metabolism: 13, 13
- Heterolactic fermentation: 12, 13
- Butanoate metabolism: 11, 13
- Histidine metabolism: 10, 11
- Glycerophospholipid metabolism: 10, 10
- Pentose phosphate pathway: 10, 9
- Other amino acid metabolism: 9, 6
- Propanoate metabolism: 7, 5
- Biomass synthesis: 6, 0
- Oxidative phosphorylation: 6, 17
- Lipoteichoic acid biosynthesis: 6, 10
- Citrate cycle: 5, 5
- Glutathione metabolism: 5, 7
- Polyketide sugar unit biosynthesis: 4, 4
- Arginine and Proline Metabolism: 4, 6
- Exchange and demand reactions: 4, 0
- Benzoate degradation: 3, 2
- Wall teichoic acid biosynthesis: 2, 5
- Starch and sucrose metabolism (Starch): 1, 1
- Galactose metabolism: 1, 1

Biomass reaction biomass equation LME specific: 0.00011235 L. mesenteroides Carbohydrate + 9.362e-05 L. mesenteroides Deoxyribonucleic acid + 2.076e-05 L. mesenteroides Glycolipid + 1.486e-05 lipoteichoic acid (n=25, LPL specific) + 2.063e-05 L. mesenteroides Phosphalipid + 0.002687 L. mesenteroides Protein + 0.00022797 L. mesenteroides RNA + 13.613 Adenosine triphosphate + 1e-05 Biotin + 0.0002 Coenzyme A + 13.613 Water + 0.002 Nicotinamide adenine dinucleotide + 1e-05 Pyridoxine 5'-phosphate + 0.11907 GlcNAc-(1->4)-Mur2Ac(oyl-L-Ala-g-D-Glu-L-Lys-D-Ala) + 1e-05 Riboflavin + 1e-05 5,6,7,8-Tetrahydromethanopterin + 1e-05 Thiamin monophosphate + 0.0002 Undecaprenyl diphosphate => 13.613 Adenosine diphosphate + 13.613 Proton + 13.613 Phosphate